Pathway: glycine biosynthesis
Organism: Aeromonas hydrophila subsp. hydrophila (strain ATCC 7966 / DSM 30187 / BCRC 13018 / CCUG 14551 / JCM 1027 / KCTC 2358 / NCIMB 9240 / NCTC 8049)

Class: Amino-acid biosynthesis

Sub-pathway: glycine from L-serine
Step 1 of 1: Serine hydroxymethyltransferase, gene glyA (AHA_3336), UniProt A0KNH4, EC 2.1.2.1
  (6R)-5,10-methylene-5,6,7,8-tetrahydrofolate + glycine + H2O = (6S)-5,6,7,8-tetrahydrofolate + L-serine [RHEA:15481]
  Cofactors: pyridoxal 5'-phosphate
  Location: Cytoplasm
  Evidence for the pathway: by sequence model
